# PPP1R12A
Type: protein
Organism: Homo sapiens
Identifier: O14974
Protein name: Protein phosphatase 1 regulatory subunit 12A

Curated causal relations that act on it:
1. LATS1 (Serine/threonine-protein kinase LATS1) up-regulates the activity of PPP1R12A by phosphorylation at Ser445 (LGLRKTGsYGALAEI), Ser473 (GVTRSASsPRLSSSL).
  Evidence (PMID 22641346; Homo sapiens): LATS1 directly and preferentially phosphorylated serine 445 (S445) of MYPT1. This suggests that LATS1 promotes MYPT1 to antagonize PLK1 activity.
  Evidence (PMID 22641346; Homo sapiens): The present study identified S473 as a one of the significant LATS1 phosphorylation sites within MYPT1 (Fig. 3, B and E). This suggests that LATS1 promotes MYPT1 to antagonize PLK1 activity.
2. CHEK1 (Serine/threonine-protein kinase Chk1) destabilizes PPP1R12A by phosphorylation at Ser20 (QLKRWIGsETDLEPP).
  Evidence (PMID 29262732; Homo sapiens, HeLa cell): MYPT1 is phosphorylated by CDK1, thus recruiting protein phosphatase 1β (PP1cβ) to dephosphorylate and inactivate Plk1. Here we identified that Chk1 directly interacts with MYPT1 and preferentially phosphorylates MYPT1 at Ser20, which is essential for MYPT1-PP1cβ interaction and subsequent Plk1 dephosphorylation.
3. DAPK3 (Death-associated protein kinase 3) down-regulates the activity of PPP1R12A by phosphorylation.
  Evidence (PMID 20130087; Homo sapiens): We conclude from our results Par-4 operates through a "padlock" model in which binding of Par-4 to MYPT1 activates MP by blocking access to the inhibitory phosphorylation sites, and inhibitory phosphorylation of MYPT1 by ZIPK requires "unlocking" of Par-4 by phosphorylation and displacement of Par-4 from the MP complex. We have also demonstrated that Par-4 is required for agonist induced, ZIPK mediated inhibition of MYPT1 and thus is an important amplifier of inputs to MP.
4. ILK (Scaffold protein ILK) down-regulates the activity of PPP1R12A by phosphorylation at Thr710 (DLQEAEKtIGRSRST), Thr696 (ARQSRRStQGVTLTD), Thr500 (RLAYVAPtIPRRLAS).
  Evidence (PMID 12030846; in vitro): MYPT1 was phosphorylated by ILK and phosphorylation sites in the N- and C-terminal fragments of MYPT1 were detected. From sequence analyses, three sites were identified: a primary site at Thr(709), and two other sites at Thr(695) and Thr(495). ILK produced an intermediate level of inhibition
5. ILK (Scaffold protein ILK) down-regulates PPP1R12A by phosphorylation at Thr710 (DLQEAEKtIGRSRST), Thr696 (ARQSRRStQGVTLTD).
  Evidence (PMID 12030846; Homo sapiens): Mypt1 was phosphorylated by ilk and phosphorylation sites in the n- and c-terminal fragments of mypt1 were detected. From sequence analyses, three sites were identified: a primary site at thr(709), and two other sites at thr(695) and thr(495). phosphorylation of the various sites indicated that thr695 was the major inhibitory site, thr709 had only a slight inhibitory effect
  Evidence (PMID 12030846; Homo sapiens): Mypt1 was phosphorylated by ilk and phosphorylation sites in the n- and c-terminal fragments of mypt1 were detected. From sequence analyses, three sites were identified: a primary site at thr(709), and two other sites at thr(695) and thr(495)
6. NUAK1 (NUAK family SNF1-like kinase 1) down-regulates PPP1R12A by phosphorylation at Ser472 (AGVTRSAsSPRLSSS), Ser445 (LGLRKTGsYGALAEI), Ser910 (SLLGRSGsYSYLEER).
  Evidence (PMID 20354225; Homo sapiens): Phosphorylation of ser(445), ser(472), and ser(910) of mypt1 by nuak1 promoted the interaction of mypt1 with 14-3-3 adaptor proteins, thereby suppressing phosphatase activity.
7. NUAK2 (NUAK family SNF1-like kinase 2) down-regulates the activity of PPP1R12A by phosphorylation.
  Evidence (PMID 30622137; Homo sapiens): NUAK2 phosphorylates and inhibits MYPT1, the regulatory subunit of MLC phosphatase, stabilizing actin filaments and mediating contraction of smooth muscle cells ( xref ).
8. RAF1 (RAF proto-oncogene serine/threonine-protein kinase) down-regulates the activity of PPP1R12A by phosphorylation.
  Evidence (PMID 22225925; Homo sapiens): In hESC, Raf-1 directly phosphorylates and inactivates MYPT1, and this process requires kinase active Raf-1 protein.
9. ROCK1 (Rho-associated protein kinase 1) down-regulates PPP1R12A by phosphorylation at Thr696 (ARQSRRStQGVTLTD).
  Evidence (PMID 8662509; Homo sapiens; Rho-associated kinase (Rho-kinase) is activated by GTP-RhoA): Rho-associated kinase (rho-kinase) phosphorylated mbs and consequently inactivated myosin phosphatase. Rho appears to inhibit myosin phosphatase through the action of rho-kinase.
10. ROCK1 (Rho-associated protein kinase 1) down-regulates the activity of PPP1R12A by phosphorylation at Thr853 (PREKRRStGVSFWTQ).
  Evidence (PMID 10601309; Mus musculus): Phosphorylation by Rho-kinase inhibited MP activity and this reflected a decrease in V(max). Activity of MP with different substrates also was inhibited by phosphorylation. Two major sites of phosphorylation on MYPT1 were Thr(695) and Thr(850).
11. ROCK2 (Rho-associated protein kinase 2) down-regulates the activity of PPP1R12A by phosphorylation at Thr853 (PREKRRStGVSFWTQ).
  Evidence (PMID 12220642; in vitro): Rho kinase is known to control smooth muscle contractility by phosphorylating the 110 kDa myosin-targetting subunit (MYPT1) of the myosin-associated form of protein phosphatase 1 (PP1M). Phosphorylation of MYPT1 at Thr695 has previously been reported to inhibit the catalytic activity of PP1. Here, we show that the phosphorylation of Thr850 by Rho kinase dissociates PP1M from myosin, providing a second mechanism by which myosin phosphatase activity is inhibited.